# Goblet cells
Organism: Homo sapiens
Source: PanglaoDB, cell type

Members (38):
1. AGR2, AQP3, ATOH1, BACE2, CDON, CDX2, CLCA1, CREB3L1, FCGBP, GALNT12, GUCA2A, ITLN1, KLK1, KRT20, KRT7, LRRC26, MANF, MUC13, MUC17, MUC2, MUC3A, MUC4, MUC5AC, MUC5B, NLRP6, OTOGL, P51670, PDIA5, PHGR1, PLA2G10, REP15, SLC9A8, SPDEF, SPINK4, TFF3, TMEM207, TPSG1, ZG16